Kinetic measurements of one enzymatic reaction
Homo sapiens: medium-chain-acyl-CoA dehydrogenase (EC 1.3.8.7), ACADM (P11310). Source: Probing hydrogen-bonding interactions in the active site of medium-chain acyl-CoA dehydrogenase using Raman spectroscopy (PMID 14529297).
  - forward direction; rate law Michaelis-Menten; recombinant; pH 7.6, 25 °C; Km(Octanoyl-CoA) 3e-06 ± 3e-07 M, kcat 19.2 ± 0.3 s^-1, concentration(Octanoyl-CoA) 2e-07 to 0.0002 M, kcat/Km(Octanoyl-CoA) 6.4e+06 ± 7e+05 M^-1 s^-1
Homo sapiens: medium-chain-acyl-CoA dehydrogenase (EC 1.3.8.7), ACADM (P11310). Source: Purification and properties of short chain acyl-CoA, medium chain acyl-CoA, and isovaleryl-CoA dehydrogenases from human liver (PMID 3597357).
  - forward direction; tissue liver; activated by Phenazine methosulfate
  - forward direction; tissue liver; activated by Electron-transferring flavoprotein
  - forward direction; tissue liver; activated by Phenazine methosulfate; pH 8, 32 °C; kcat 19.9 s^-1, kcat/Km(Octanoyl-CoA) 2.49e+06 M^-1 s^-1, concentration(FAD) 0.0001 M, Km(Octanoyl-CoA) 8e-06 M, concentration(unknown compound) 0.004 to 0.01 mg/ml, concentration(Phenazine methosulfate) 0.003 M, concentration(Octanoyl-CoA) 0.0001 M
  - forward direction; tissue liver; activated by Phenazine methosulfate; pH 8, 32 °C; concentration(FAD) 0.0001 M, concentration(Octanoyl-CoA) 0.0001 M, Km(Phenazine methosulfate) 0.00162 M
  - forward direction; tissue liver; activated by Electron-transferring flavoprotein; pH 8, 32 °C; Km(Electron-transferring flavoprotein) 3.4e-06 M, concentration(FAD) 0.0001 M, concentration(Octanoyl-CoA) 0.0001 M
Rattus norvegicus: medium-chain-acyl-CoA dehydrogenase (EC 1.3.8.7), Acadm (P08503). Source: Purification and characterization of short-chain, medium-chain, and long-chain acyl-CoA dehydrogenases from rat liver mitochondria. Isolation of the holo- and apoenzymes and conversion of the apoenzyme to the holoenzyme (PMID 3968063).
  - forward direction; tissue liver; activated by Phenazine methosulfate; pH 8, 32 °C; Km(Octanoyl-CoA) 4e-06 M, concentration(Octanoyl-CoA) 0.0001 M, concentration(unknown compound) 0.002 to 0.02 mg/ml, concentration(Phenazine methosulfate) 0.003 M, kcat/Km(Octanoyl-CoA) 6.8e+06 M^-1 s^-1, concentration(FAD) 0.0001 M, kcat 27.2 s^-1
  - forward direction; tissue liver; activated by Phenazine methosulfate; pH 8, 37 °C; concentration(Octanoyl-CoA) 0.0001 M, Km(Phenazine methosulfate) 0.0012 M, kcat 27 s^-1, concentration(FAD) 6e-08 M, kcat/Km(Phenazine methosulfate) 2e+04 M^-1 s^-1
  - forward direction; tissue liver; activated by Electron-transferring flavoprotein; pH 8, 37 °C; kcat 16.8 s^-1, kcat/Km(Electron-transferring flavoprotein) 3.73e+06 M^-1 s^-1, concentration(FAD) 6e-08 M, concentration(Octanoyl-CoA) 0.0001 M, Km(Electron-transferring flavoprotein) 4.5e-06 M
  - forward direction; tissue liver; activated by Phenazine methosulfate; rate law Competitive product inhibition; pH 8, 32 °C; concentration(unknown compound) 0.002 to 0.02 mg/ml, concentration(FAD) 0.0001 M, Ki(trans-Oct-2-enoyl-CoA) 1.18e-05 M, concentration(Octanoyl-CoA) 0.0001 M, concentration(Phenazine methosulfate) 0.003 M
Rattus norvegicus: medium-chain-acyl-CoA dehydrogenase (EC 1.3.8.7), Acadm (P08503). Source: Separation and properties of five distinct acyl-CoA dehydrogenases from rat liver mitochondria. Identification of a new 2-methyl branched chain acyl-CoA dehydrogenase (PMID 6401712).
  - forward direction; tissue liver; activated by Phenazine methosulfate; pH 8, 32 °C; concentration(Octanoyl-CoA) 0.0001 M, Km(Phenazine methosulfate) 0.00147 M, concentration(FAD) 0.0001 M, concentration(Phenazine methosulfate) 6e-05 to 0.003 M
  - forward direction; tissue liver; activated by Phenazine methosulfate; pH 8, 32 °C; Km(FAD) 2.4e-06 M, concentration(Octanoyl-CoA) 0.0001 M, concentration(FAD) 0.001 to 0.02 M, concentration(Phenazine methosulfate) 0.003 M
Rattus norvegicus: long-chain-acyl-CoA dehydrogenase (EC 1.3.8.8), Acadl (P15650). Source: Purification and characterization of short-chain, medium-chain, and long-chain acyl-CoA dehydrogenases from rat liver mitochondria. Isolation of the holo- and apoenzymes and conversion of the apoenzyme to the holoenzyme (PMID 3968063).
  - forward direction; tissue liver; activated by Phenazine methosulfate; pH 8, 32 °C; kcat/Km(Octanoyl-CoA) 2e+04 M^-1 s^-1, Km(Octanoyl-CoA) 0.000123 M, kcat 2.4 s^-1, concentration(Octanoyl-CoA) 0.0001 M, concentration(FAD) 0.0001 M, concentration(Phenazine methosulfate) 0.003 M, concentration(unknown compound) 0.002 to 0.02 mg/ml
Sus scrofa: medium-chain-acyl-CoA dehydrogenase (EC 1.3.8.7), ACADM (P41367). Source: Probing hydrogen-bonding interactions in the active site of medium-chain acyl-CoA dehydrogenase using Raman spectroscopy (PMID 14529297).
  - forward direction; tissue kidney; rate law Michaelis-Menten; pH 7.6, 25 °C; Km(Octanoyl-CoA) 2.3e-06 ± 1e-07 M, kcat 19.6 ± 0.2 s^-1, concentration(Octanoyl-CoA) 2e-07 to 0.0002 M, kcat/Km(Octanoyl-CoA) 8.5e+06 ± 5e+05 M^-1 s^-1
  - forward direction; tissue kidney; rate law Michaelis-Menten; recombinant; pH 7.6, 25 °C; concentration(unknown compound) 1.3e-09 M, concentration(Octanoyl-CoA) 2e-07 to 0.0002 M, kcat/Km(Octanoyl-CoA) 7.5e+06 ± 1.4e+06 M^-1 s^-1, Km(Octanoyl-CoA) 2.5e-06 ± 4e-07 M, kcat 18.8 ± 0.5 s^-1
  - forward direction; tissue kidney; rate law Michaelis-Menten; recombinant; pH 7.6, 25 °C; concentration(Octanoyl-CoA) 2e-07 to 0.0002 M, concentration(unknown compound) 1.3e-09 M, Km(Octanoyl-CoA) 2.6e-06 ± 5e-07 M, kcat/Km(Octanoyl-CoA) 7.7e+06 ± 1.8e+06 M^-1 s^-1, kcat 20 ± 0.7 s^-1
  - forward direction; tissue kidney; rate law Michaelis-Menten; recombinant; pH 7.6, 25 °C; concentration(Octanoyl-CoA) 2e-07 to 0.0002 M, kcat/Km(Octanoyl-CoA) 2.1e+04 ± 5000 M^-1 s^-1, Km(Octanoyl-CoA) 2.2e-06 ± 3e-07 M, kcat 0.047 ± 0.005 s^-1, concentration(unknown compound) 1e-07 M

Reaction: FAD + Octanoyl-CoA <-> FADH2 + trans-Oct-2-enoyl-CoA (SABIO-RK)